Organism: Homo sapiens

Subunits:
Neurogenic locus notch homolog protein 1 (NOTCH1, UniProt P46531). Functions as a receptor for membrane-bound ligands Jagged1, Jagged2 and Delta1 to regulate cell-fate determination. Upon ligand activation through the released notch intracellular domain (NICD) it forms a transcriptional activator complex with RBP-J kappa and activates genes of the enhancer of split locus. Affects the implementation of differentiation, proliferation and apoptotic programs. May be important for normal lymphocyte function. In altered form, may contribute to transformation or progression in some T-cell neoplasms. Involved in the maturation of both CD4+ and CD8+ cells in the thymus. May be important for follicular differentiation and possibly cell fate selection within the follicle. During cerebellar development, may function as a receptor for neuronal DNER and may be involved in the differentiation of Bergmann glia
Recombining binding protein suppressor of hairless (RBPJ, UniProt Q06330). Transcriptional regulator that plays a central role in Notch signaling, a signaling pathway involved in cell-cell communication that regulates a broad spectrum of cell-fate determinations. Acts as a transcriptional repressor when it is not associated with Notch proteins. When associated with some NICD product of Notch proteins (Notch intracellular domain), it acts as a transcriptional activator that activates transcription of Notch target genes. Probably represses or activates transcription via the recruitment of chromatin remodeling complexes containing histone deacetylase or histone acetylase proteins, respectively. Specifically binds to the immunoglobulin kappa-type J segment recombination signal sequence. Binds specifically to methylated DNA.
Transcriptional repressor protein YY1 (YY1, UniProt P25490). Multifunctional transcription factor that exhibits positive and negative control on a large number of cellular and viral genes by binding to sites overlapping the transcription start site. Binds to the consensus sequence 5'-CCGCCATNTT-3'; some genes have been shown to contain a longer binding motif allowing enhanced binding; the initial CG dinucleotide can be methylated greatly reducing the binding affinity. The effect on transcription regulation is depending upon the context in which it binds and diverse mechanisms of action include direct activation or repression, indirect activation or repression via cofactor recruitment, or activation or repression by disruption of binding sites or conformational DNA changes. Its activity is regulated by transcription factors and cytoplasmic proteins that have been shown to abrogate or completely inhibit YY1-mediated activation or repression. For example, it acts as a repressor in absence of adenovirus E1A protein but as an activator in its presence. Acts synergistically with the SMAD1 and SMAD4 in bone morphogenetic protein (BMP)-mediated cardiac-specific gene expression (PubMed:15329343). Binds to SMAD binding elements (SBEs) (5'-GTCT/AGAC-3') within BMP response element (BMPRE) of cardiac activating regions. May play an important role in development and differentiation. Proposed to recruit the PRC2/EED-EZH2 complex to target genes that are transcriptional repressed. Involved in DNA repair. In vitro, binds to DNA recombination intermediate structures (Holliday junctions).

Enzyme or complex: YY1-Notch1-RBP-Jkappa complex